YNCL0044W (SGD:S000006559)
Organism: Saccharomyces cerevisiae S288C
Type: Gene Ontology causal activity model

Annotated activities:
- YNCL0044W acts in translational elongation [curator inference: PMID 9023104]
- YNCL0044W has triplet codon-amino acid adaptor activity [match to sequence model: PMID 9023104]
Other statements:
- YNCL0044W (located in cytosol) [curator inference: PMID 9023104]